Regulon: OapR regulon
Species: Burkholderia xenovorans LB400
Database: RegPrecise 3
Biological process: Amino acid metabolism
Regulator family: GntR/MocR
Regulator locus tag: Bxe_B0671
Regulog: OapR - Burkholderia
Regulator type: Transcription factor
Size: 1 genes in 1 operons
Method: comparative genomics reconstruction; positions are relative to the first gene's start codon

Regulated operons:
Operon oapT
  Site: ATCGGCACAGTT-(11)-ACCAACACAGTT-(16)-AACTGTTTATGC at -143 (score 15.2)
  oapT (Bxe_B0670): Omega-amino acid--pyruvate aminotransferase (EC 2.6.1.18), PLP dependent
